One subsystem of Smallbone2013 - Yeast metabolic model with modular rate law (BioModels BIOMD0000000472), a genome-scale metabolic model of Saccharomyces cerevisiae S288C: 1 reaction.
The model assigns no subsystems; reactions are grouped by the KEGG pathway of their KEGG reaction, so a group may be only a fragment of its pathway.

1. glutamyl-tRNA synthetase
   ATP + L-glutamate + tRNA(Glu) <=> AMP + diphosphate + Glu-tRNA(Glu)  (cell)

Subsystem: Porphyrin and chlorophyll metabolism